MNXR181725: aldehyde dehydrogenase [NAD(P)+]

Reaction: 9Z,12Z,15E-octadecatrienoic acid + NADPH = NADP(+) + cis-9-octadecenal + H2O
Not balanced or not checked.
Compounds:
- 9Z,12Z,15E-octadecatrienoic acid (MNXM174267; chebi:180188), C18H30O2, charge 0, SMILES CC/C=C/C/C=C\C/C=C\CCCCCCCC(=O)O
- NADPH (MNXM738702; chebi:57783), C21H26N7O17P3, charge -4, SMILES NC(=O)C1=CN([C@@H]2O[C@H](COP(=O)([O-])OP(=O)([O-])OC[C@H]3O[C@@H](N4C=NC5=C4N=CN=C5N)[C@H](OP(=O)([O-])[O-])[C@@H]3O)[C@@H](O)[C@H]2O)C=CC1
- NADP(+) (MNXM5; chebi:58349), C21H25N7O17P3, charge -3, SMILES NC(=O)C1=CC=C[N+]([C@@H]2O[C@H](COP(=O)([O-])OP(=O)([O-])OC[C@H]3O[C@@H](N4C=NC5=C4N=CN=C5N)[C@H](OP(=O)([O-])[O-])[C@@H]3O)[C@@H](O)[C@H]2O)=C1
- cis-9-octadecenal (MNXM737572; metacycM:CPD-12667), C18H34O, charge 0, SMILES CCCCCCCC/C=C\CCCCCCCC=O
- H2O (WATER; mnx:WATER), H2O, charge 0, SMILES [H]O[H]
EC numbers: 1.2.1.5 (aldehyde dehydrogenase [NAD(P)(+)])

The same reaction in each source database:
- ModelSEED rxn36408 (aldehyde dehydrogenase [NAD(P)+]; ALDEHYDE-DEHYDROGENASE-NADORNOP+-RXN.c.metaexp.CPD-10245_CPD-12667_NADP_NADPH; ALDH; aldehyde:NAD(P)+ oxidoreductase): H2O + NADP + 9-octadecenal = NADPH + 6 H+ + (Z,Z)-9,12-Octadecadienoic acid
